Cyclic 2,3-diphosphoglycerate biosynthesis: steps and enzymes across species

Class: Thermoadapter biosynthesis. Curated in 13 organisms.

Sub-pathway: cyclic 2,3-diphosphoglycerate from 2-phospho-D-glycerate
Step 1 of 2:
- 2-phosphoglycerate kinase (EC 2.7.2.16), 13 proteins: (2R)-2-phosphoglycerate + ATP = (2R)-2,3-bisphosphoglycerate + ADP + H(+)
